Organism: Escherichia coli K-12 MG1655
Location: Cell inner membrane; Multi-pass membrane protein
General function: Involved in transport
Specific function: Permease that is involved in the transport across the cytoplasmic membrane of lysine

Metabolites
Hydrogen ion; L-Lysine

Gene Ontology
Component: cell part; integral to membrane; intrinsic to membrane; membrane; membrane part
Function: active transmembrane transporter activity; amine transmembrane transporter activity; amino acid transmembrane transporter activity; transmembrane transporter activity; transporter activity
Process: amine transport; amino acid transport; establishment of localization; transmembrane transport; transport

References
PMID 9278503, PMID 15919996, PMID 7551055, PMID 16738553, PMID 1315732

Protein: Lysine-specific permease (lysP, b2156, UniProt P25737)